mitochondrial nucleoid factor 1
KEGG ortholog K17682
Symbol: MNF1

[Diseases]
Mitochondrial complex III deficiency (H02086)

[Functional classification]
KEGG Orthology (KO) > Brite Hierarchies > Protein families: genetic information processing > Mitochondrial biogenesis
Mitochondrial biogenesis > Mitochondrial DNA transcription, translation, and replication factors > Mitochondrial DNA replication factors > Other Mitochondrial DNA replication factors
Mitochondrial biogenesis > Mitochondrial quality control factors > Mitochondrial respiratory chain complex assembly factors > Complex-III assembly factors

[Genes in model organisms]
Homo sapiens (human): UQCC2
Mus musculus (house mouse): Uqcc2
Caenorhabditis elegans (nematode): Y48A5A.3
Rattus norvegicus (rat): Uqcc2
Danio rerio (zebrafish): uqcc2

[References]
Sumitani M et al. Association of a novel mitochondrial protein M19 with mitochondrial nucleoids. J Biochem 146:725-32 (2009) doi:10.1093/jb/mvp118
Tucker EJ et al. Mutations in the UQCC1-interacting protein, UQCC2, cause human complex III deficiency associated with perturbed cytochrome b protein expression. PLoS Genet 9:e1004034 (2013) doi:10.1371/journal.pgen.1004034
Cambier L et al. M19 modulates skeletal muscle differentiation and insulin secretion in pancreatic beta-cells through modulation of respiratory chain activity. PLoS One 7:e31815 (2012) doi:10.1371/journal.pone.0031815
